Pathway: riboflavin biosynthesis
Organism: Mycolicibacterium vanbaalenii (strain DSM 7251 / JCM 13017 / BCRC 16820 / KCTC 9966 / NRRL B-24157 / PYR-1) (Mycobacterium vanbaalenii)

Class: Cofactor biosynthesis

Sub-pathway: 2-hydroxy-3-oxobutyl phosphate from D-ribulose 5-phosphate
Step 1 of 1: Riboflavin biosynthesis protein RibBA, gene ribBA (Mvan_2694), UniProt A1T8K1, EC 4.1.99.12, 3.5.4.25
  D-ribulose 5-phosphate = (2S)-2-hydroxy-3-oxobutyl phosphate + formate + H(+) [RHEA:18457]
  GTP + 4 H2O = 2,5-diamino-6-hydroxy-4-(5-phosphoribosylamino)-pyrimidine + formate + 2 phosphate + 3 H(+) [RHEA:23704]
  Cofactors: Mg(2+), Mn(2+), Zn(2+)
  Function: Catalyzes the conversion of D-ribulose 5-phosphate to formate and 3,4-dihydroxy-2-butanone 4-phosphate.
  Function: Catalyzes the conversion of GTP to 2,5-diamino-6-ribosylamino-4(3H)-pyrimidinone 5'-phosphate (DARP), formate and pyrophosphate.
  Evidence for the pathway: by sequence model

Sub-pathway: 5-amino-6-(D-ribitylamino)uracil from GTP
Step 1 of 4: Riboflavin biosynthesis protein RibBA, gene ribBA (Mvan_2694), UniProt A1T8K1, EC 4.1.99.12, 3.5.4.25
  D-ribulose 5-phosphate = (2S)-2-hydroxy-3-oxobutyl phosphate + formate + H(+) [RHEA:18457]
  GTP + 4 H2O = 2,5-diamino-6-hydroxy-4-(5-phosphoribosylamino)-pyrimidine + formate + 2 phosphate + 3 H(+) [RHEA:23704]
  Cofactors: Mg(2+), Mn(2+), Zn(2+)
  Evidence for the pathway: by sequence model

Sub-pathway: riboflavin from 2-hydroxy-3-oxobutyl phosphate and 5-amino-6-(D-ribitylamino)uracil
Step 1 of 2: 6,7-dimethyl-8-ribityllumazine synthase, gene ribH (Mvan_2695), UniProt A1T8K2, EC 2.5.1.78
  (2S)-2-hydroxy-3-oxobutyl phosphate + 5-amino-6-(D-ribitylamino)uracil = 6,7-dimethyl-8-(1-D-ribityl)lumazine + phosphate + 2 H2O + H(+) [RHEA:26152]
  Evidence for the pathway: by sequence model
